Enzyme: Deleted entry
EC 3.2.1.19
Class: Hydrolases > Glycosylases > Glycosidases, i.e. enzymes that hydrolyse O- and S-glycosyl compounds

Comment
* Deleted entry: heparinase

History
* EC 3.2.1.19 created 1961, deleted 1978
